G00007 (cpd29765) in ModelSEED biochemistry

Formed in:
- Dolichyl phosphate D-mannose + G10597 <=> Dolichyl phosphate + G00007 (rxn31305, EC 2.4.1.-)
Consumed in:
- Dolichyl beta-D-glucosyl phosphate + G00007 <=> Dolichyl phosphate + G10598 (rxn31306, EC 2.4.1.-)